[histone H3]-lysine27 N-methyltransferase
EC 2.1.1.369
Class: Transferases > Transferring one-carbon groups > Methyltransferases
Systematic name: S-adenosyl-L-methionine:[histone H3]-L-lysine27 N6-methyltransferase
Also called: ATXR5 (gene name)

Reaction
- S-adenosyl-L-methionine + a [histone H3]-L-lysine27 = S-adenosyl-L-homocysteine + a [histone H3]-N6-methyl-L-lysine27

Reactions in KEGG
- Protein lysine + S-Adenosyl-L-methionine <=> Protein N6-methyl-L-lysine + S-Adenosyl-L-homocysteine (R03875)

Substrates
- S-adenosyl-L-methionine; [histone H3]-L-lysine27

Products
- S-adenosyl-L-homocysteine; [histone H3]-N6-methyl-L-lysine27

Pathways
- Lysine degradation (map00310)
- Metabolic pathways (map01100)

Comment
- This entry describes enzymes that methylate the L-lysine-27 residue of histone H3 only once, generating a monomethylated form. This modification influences the binding of chromatin-associated proteins. The methylation of lysine-27 leads to transcriptional repression of the affected target genes. cf. EC 2.1.1.371, [histone H3]-lysine27 N-dimethyltransferase, and EC 2.1.1.356, [histone H3]-lysine27 N-trimethyltransferase.

Orthologs
- [histone H3]-lysine27 N-methyltransferase (ATXR5_6, K24406): Arabidopsis ATXR5, ATXR6

History
- EC 2.1.1.369 created 2020

References
- Jacob Y et al. ATXR5 and ATXR6 are H3K27 monomethyltransferases required for chromatin structure and gene silencing. Nat Struct Mol Biol 16:763-8 (2009) PMID:19503079
